Organism: Homo sapiens
Source: TCDB, family

Members (7):
- B6ZGS9, NR1H3, NR1I2, NR5A2, PGR, PPARA, VDR

Category: Vitamin D3 Receptor (VDR)